ALKAL2
Organism: Homo sapiens
Protein name: ALK and LTK ligand 2

Receptors in cell-cell communication lists:
- ALK (ALK tyrosine kinase receptor): listed by CellTalkDB, ConnectomeDB2025, ICELLNET v2, LIANA consensus, NicheNet v2, connectomeDB2020; secreted ligand; PMID 26630010, 26418745, 34646012
- LTK (Leukocyte tyrosine kinase receptor): listed by ConnectomeDB2025, ICELLNET v2, LIANA consensus, NicheNet v2, connectomeDB2020; secreted ligand; PMID 26630010, 34646012